Compound: Protein Nomega-(1-hydroxy-2-oxopropyl)-L-arginine
KEGG compound C21466
Also called: [Protein]-Nomega-(1-hydroxy-2-oxopropyl)-L-arginine

## Reactions
  Protein Nomega-(1-hydroxy-2-oxopropyl)-L-arginine + H2O <=> Protein-L-arginine + Lactate (R11562, EC 3.5.1.124)
